# Fgfr1
Organism: Mus musculus
Protein name: Fibroblast growth factor receptor 1

Ligands in cell-cell communication lists:
Fgf1 (Fibroblast growth factor 1): listed by Baccin 2020, Cain 2020, CellChatDB v2, CellTalkDB, ConnectomeDB2025, Ding 2016, LIANA mouse consensus, NicheNet v1, OmniPath ligrecextra, Skelly 2018, Yuzwa 2016; FGF signalling; secreted signaling; stimulation; GrowthFactor; secreted ligand; curators' verdict: correct; PMID 4393358, 23403721, 10336501, 11032250, 16597617, 22442730, 24509440, 8663044, 8756477, 1722683, 22244757, 1383494, 18441324, 10830168, 18261743, 11030354, 18940940, 16189514, 7730326, 14613973, 25241761, 1709094, 21071413, 33961781, 1309595, 25772309, 8321198, 9624181, 23597563, 8576175, 11714710, 1697263, 28769084, 8692946, 22955284, 10748122, 23331499, 22057274
Fgf15 (Fibroblast growth factor 15): listed by Baccin 2020, Cain 2020, CellChatDB v2, CellTalkDB, ConnectomeDB2025, Ding 2016, LIANA mouse consensus, NicheNet v1, OmniPath ligrecextra, Skelly 2018, Yuzwa 2016; FGF signalling; secreted signaling; inferred from the human pair; stimulation; GrowthFactor; secreted ligand; curators' verdict: not expressed; PMID 4393358, 23403721, 16597617, 22442730, 25772309
Fgf2 (Fibroblast growth factor 2): listed by Baccin 2020, Cain 2020, CellChatDB v2, CellTalkDB, ConnectomeDB2025, Ding 2016, LIANA mouse consensus, NicheNet v1, OmniPath ligrecextra, Skelly 2018, Yuzwa 2016; FGF signalling; secreted signaling; inferred from the human pair; stimulation; Cytokine; secreted ligand; curators' verdict: not expressed; PMID 4393358, 23403721, 10821861, 10950949, 21914781, 24509440, 1722683, 15096041, 9174056, 11030354, 16597617, 10574979, 7730326, 14613973, 17145710, 1709094, 7520751, 8868466, 10490103, 25772309, 23597563, 14505356, 16829530, 11786412, 26267536, 23597562, 1697263, 19696444, 8609172, 8692946, 19627396, 17086194, 10748122
Fgf5 (Fibroblast growth factor 5): listed by Baccin 2020, Cain 2020, CellChatDB v2, CellTalkDB, ConnectomeDB2025, Ding 2016, LIANA mouse consensus, NicheNet v1, OmniPath ligrecextra, Skelly 2018, Yuzwa 2016; FGF signalling; secreted signaling; inferred from the human pair; stimulation; GrowthFactor; secreted ligand; curators' verdict: not expressed; PMID 4393358, 23403721, 8386828, 8663044, 25772309, 16597617
Fgf17 (Fibroblast growth factor 17): listed by Baccin 2020, Cain 2020, CellChatDB v2, CellTalkDB, ConnectomeDB2025, Ding 2016, LIANA mouse consensus, NicheNet v1, OmniPath ligrecextra, Skelly 2018; FGF signalling; secreted signaling; stimulation; GrowthFactor; secreted ligand; curators' verdict: not expressed; PMID 4393358, 23403721, 16597617, 10381577, 25772309, 10751172
Fgf18 (Fibroblast growth factor 18): listed by Baccin 2020, Cain 2020, CellChatDB v2, CellTalkDB, ConnectomeDB2025, Ding 2016, LIANA mouse consensus, NicheNet v1, OmniPath ligrecextra, Skelly 2018; FGF signalling; secreted signaling; inferred from the human pair; stimulation; GrowthFactor; secreted ligand; curators' verdict: correct; PMID 4393358, 23403721, 16597617, 25772309, 10751172
Fgf23 (Fibroblast growth factor 23): listed by Baccin 2020, Cain 2020, CellChatDB v2, CellTalkDB, ConnectomeDB2025, LIANA mouse consensus, NicheNet v1, OmniPath ligrecextra, Skelly 2018, Yuzwa 2016; FGF signalling; secreted signaling; inferred from the human pair; stimulation; GrowthFactor; secreted ligand; curators' verdict: not expressed; PMID 4393358, 23403721, 16081635, 16597617, 19966287, 25772309, 22393163, 27879395, 29342138, 37286607
Fgf4 (Fibroblast growth factor 4): listed by Baccin 2020, Cain 2020, CellChatDB v2, CellTalkDB, ConnectomeDB2025, Ding 2016, LIANA mouse consensus, NicheNet v1, OmniPath ligrecextra, Skelly 2018; FGF signalling; secreted signaling; inferred from the human pair; GrowthFactor; secreted ligand; curators' verdict: not expressed; PMID 4393358, 23403721, 11486033, 16597617, 10748122, 14613973, 25772309
Fgf6 (Fibroblast growth factor 6): listed by Baccin 2020, Cain 2020, CellChatDB v2, CellTalkDB, ConnectomeDB2025, Ding 2016, LIANA mouse consensus, NicheNet v1, OmniPath ligrecextra, Skelly 2018; FGF signalling; secreted signaling; inferred from the human pair; GrowthFactor; secreted ligand; curators' verdict: not expressed; PMID 4393358, 23403721, 16597617, 8663044, 25772309
Fgf9 (Fibroblast growth factor 9): listed by Baccin 2020, Cain 2020, CellChatDB v2, CellTalkDB, ConnectomeDB2025, Ding 2016, LIANA mouse consensus, NicheNet v1, OmniPath ligrecextra, Skelly 2018; FGF signalling; secreted signaling; inferred from the human pair; GrowthFactor; secreted ligand; curators' verdict: not expressed; PMID 4393358, 15328018, 23403721, 16597617, 8663044, 10574949, 14613973, 25772309, 28757146
Fgf10 (Fibroblast growth factor 10): listed by Cain 2020, CellChatDB v2, CellTalkDB, ConnectomeDB2025, Ding 2016, LIANA mouse consensus, NicheNet v1, OmniPath ligrecextra, Skelly 2018; FGF signalling; secreted signaling; inferred from the human pair; PMID 4393358, 23403721, 16597617, 25772309, 30809251
Fgf16 (Fibroblast growth factor 16): listed by Cain 2020, CellChatDB v2, CellTalkDB, ConnectomeDB2025, Ding 2016, LIANA mouse consensus, NicheNet v1, OmniPath ligrecextra, Skelly 2018; FGF signalling; secreted signaling; inferred from the human pair; stimulation; PMID 4393358, 23403721, 16597617, 25772309
Fgf3 (Fibroblast growth factor 3): listed by Baccin 2020, Cain 2020, CellChatDB v2, CellTalkDB, ConnectomeDB2025, Ding 2016, LIANA mouse consensus, NicheNet v1, Skelly 2018; FGF signalling; secreted signaling; GrowthFactor; secreted ligand; curators' verdict: not expressed; PMID 4393358, 23403721, 16597617, 7592624, 8663044
Fgf7 (Fibroblast growth factor 7): listed by Baccin 2020, Cain 2020, CellChatDB v2, CellTalkDB, ConnectomeDB2025, LIANA mouse consensus, NicheNet v1, OmniPath ligrecextra, Skelly 2018; FGF signalling; secreted signaling; inferred from the human pair; predicted; GrowthFactor; secreted ligand; curators' verdict: correct; PMID 4393358, 23403721, 16597617, 8663044, 25772309
Fgf8 (Fibroblast growth factor 8): listed by Baccin 2020, Cain 2020, CellChatDB v2, CellTalkDB, ConnectomeDB2025, LIANA mouse consensus, NicheNet v1, Skelly 2018; FGF signalling; secreted signaling; GrowthFactor; secreted ligand; curators' verdict: not expressed; PMID 4393358, 23403721, 10574949, 8582274, 16597617, 8290257
Ncam1 (Neural cell adhesion molecule 1): listed by Baccin 2020, Cain 2020, CellChatDB v2, CellTalkDB, ConnectomeDB2025, LIANA mouse consensus, NicheNet v1, Skelly 2018; NCAM signalling; cell-cell contact; inferred from the human pair; predicted; membrane ligand; curators' verdict: correct; PMID 12791257, 12121226
Fgf11 (Fibroblast growth factor 11): listed by Cain 2020, CellTalkDB, Ding 2016, LIANA mouse consensus, NicheNet v1, OmniPath ligrecextra, Skelly 2018; PMID 16597617
Fgf12 (Fibroblast growth factor 12): listed by Cain 2020, CellTalkDB, Ding 2016, LIANA mouse consensus, NicheNet v1, OmniPath ligrecextra, Skelly 2018; PMID 23403721, 16597617
Fgf13 (Fibroblast growth factor 13): listed by Cain 2020, CellTalkDB, Ding 2016, LIANA mouse consensus, NicheNet v1, OmniPath ligrecextra, Skelly 2018; PMID 23403721, 16597617
Fgf14 (Fibroblast growth factor 14): listed by Cain 2020, CellTalkDB, Ding 2016, LIANA mouse consensus, NicheNet v1, Skelly 2018; PMID 23403721, 16597617
Fgf20 (Fibroblast growth factor 20): listed by CellChatDB v2, CellTalkDB, ConnectomeDB2025, LIANA mouse consensus, NicheNet v1, OmniPath ligrecextra; FGF signalling; secreted signaling; predicted; stimulation; PMID 4393358, 23403721, 16597617, 15621532, 25772309, 31276493
Fgf21 (Fibroblast growth factor 21): listed by CellChatDB v2, CellTalkDB, ConnectomeDB2025, LIANA mouse consensus, NicheNet v1, OmniPath ligrecextra; FGF signalling; secreted signaling; inferred from the human pair; predicted; stimulation; PMID 4393358, 23403721, 16597617, 25772309, 22442730
Fgf22 (Fibroblast growth factor 22): listed by CellTalkDB, ConnectomeDB2025, LIANA mouse consensus, NicheNet v1; inferred from the human pair; predicted; PMID 23403721, 16597617
Cdh1 (Cadherin-1): listed by CellTalkDB, ConnectomeDB2025, NicheNet v1; predicted; PMID 26420260
Kl (Klotho): listed by LIANA mouse consensus, NicheNet v1, OmniPath ligrecextra; predicted; PMID 37286607, 29342138
Hspg2 (Basement membrane-specific heparan sulfate proteoglycan core protein): listed by LIANA mouse consensus, NicheNet v1; predicted
L1cam (Neural cell adhesion molecule L1): listed by ConnectomeDB2025, NicheNet v1; predicted; PMID 18222703
Mmp2 (72 kDa type IV collagenase): listed by ConnectomeDB2025, LIANA mouse consensus; inferred from the human pair; PMID 8692946
S100b (Protein S100-B): listed by CellTalkDB, Yuzwa 2016; PMID 21693575
A0A0R4J063: listed by OmniPath ligrecextra; PMID 16597617
Bmp2 (Bone morphogenetic protein 2): listed by NicheNet v1; predicted
Bmp4 (Bone morphogenetic protein 4): listed by NicheNet v1; predicted
Ccn2 (CCN family member 2): listed by ConnectomeDB2025; inferred from the human pair; PMID 21914781
D3YWD4: listed by OmniPath ligrecextra; PMID 8663044, 25772309, 7592624, 16597617
Dlk1 (Protein delta homolog 1): listed by NicheNet v1; predicted
E9QB01: listed by OmniPath ligrecextra; stimulation; PMID 12121226, 12791257, 18593816
Fam3b (Protein FAM3B): listed by ConnectomeDB2025; inferred from the human pair; PMID 33975953
Flrt2 (Leucine-rich repeat transmembrane protein FLRT2): listed by NicheNet v1; predicted
Flrt3 (Leucine-rich repeat transmembrane protein FLRT3): listed by NicheNet v1; predicted
Frs3 (Fibroblast growth factor receptor substrate 3): listed by LIANA mouse consensus
Grem1 (Gremlin-1): listed by ConnectomeDB2025; inferred from the human pair; PMID 35624341
Gzmb (Granzyme B(G,H)): listed by NicheNet v1; predicted
Il17rd (Interleukin-17 receptor D): listed by OmniPath ligrecextra; inhibition; PMID 12604616
Klb (Beta-klotho): listed by OmniPath ligrecextra; stimulation; PMID 17623664, 29648978, 19059246, 26272615
Nectin1 (Nectin-1): listed by ConnectomeDB2025; PMID 22955284
Pik3cb (Phosphatidylinositol 4,5-bisphosphate 3-kinase catalytic subunit beta isoform): listed by NicheNet v1; predicted
Q80ZL6: listed by OmniPath ligrecextra; PMID 10574949, 22244757, 25772309, 8290257, 16597617
Sparc (SPARC): listed by LIANA mouse consensus
Ttr (Transthyretin): listed by Yuzwa 2016
Wfdc18 (WAP four-disulfide core domain protein 18): listed by Cain 2020